# Hydroquinone (USP)
KEGG drug D00073
Also called: Eldoquin (TN)

Properties
Formula: C6H6O2
Exact mass: 110.0368
Mol weight: 110.11

Efficacy
Depigmentor, Tyrosinase inhibitor

Targets
TYR

Pathways of the targets
Melanogenesis (hsa04916)

Class
Cardiovascular agent
DG01617  Catecholamine synthesis inhibitors

Classification
Anatomical Therapeutic Chemical (ATC) classification > D DERMATOLOGICALS > D11 OTHER DERMATOLOGICAL PREPARATIONS > D11A OTHER DERMATOLOGICAL PREPARATIONS > D11AX Other dermatologicals > D11AX11 Hydroquinone
Drug groups > Cardiovascular agent > DG01617  Catecholamine synthesis inhibitors
Target-based classification of drugs > Enzymes > Oxidoreductases (EC1) > Other monooxygenases > TYR

Comment
Componet of Tri-luma (TN)
Same as: C00530
ATC code: D11AX11
Product (mixture): D12499<US>

Cross-references
CAS: 123-31-9
PubChem: 7847141
PDB-CCD: HQE[PDBj]
LigandBox: D00073
NIKKAJI: J2.929G
